A KEGG ortholog group

Functional classification
  KEGG Orthology (KO) > Brite Hierarchies > Protein families: genetic information processing > Chromosome and associated proteins
  Chromosome and associated proteins > Eukaryotic type > Histone modification proteins > HATs (histone acetyltransferases)

Name of this ortholog: regulator of Ty1 transposition protein 109
KEGG ortholog K11309
Symbol: RTT109, KAT11

Genes in model organisms
  Saccharomyces cerevisiae (budding yeast): RTT109
  Schizosaccharomyces pombe (fission yeast): rtt109

References
  Han J et al. Acetylation of lysine 56 of histone H3 catalyzed by RTT109 and regulated by ASF1 is required for replisome integrity. J Biol Chem 282:28587-96 (2007) PMID:17690098
